Automatic matches of the figure's words to Homo sapiens gene names (unchecked): ALDH1A3, KLF15, LDHA

Caption: The metabolic characteristics of the glioma microenvironment, along with changes in the activity of metabolic enzymes induced by abnormal gene expression, are key factors contributing to the increased lactylation modification in gliomas. Lactylation-mediated regulation of gene expression promotes glioma progression through various pathways. Firstly, enhanced interconnection of JNK and NF-κB pathways promotes the tumor cells’ inherent proliferative capacity, while abnormal vascular proliferation provides the necessary external conditions for the unlimited growth of tumor cells. Together, these factors synergistically enhance the cell’s motility and invasiveness. Additionally, lactate accumulation in advanced gliomas leads to an increase in the proportion of Treg cells and M2 macrophages in the tumor microenvironment, which mediates immune suppression and hinders the effectiveness of immunotherapy. Lactylation modification also contributes to tumor cell resistance to radiotherapy and chemotherapy by regulating DNA repair processes
Paper: The role of protein lactylation in brain health and disease: current advances and future directions. Mingrui Han, et al. Cell Death Discov. 2025;11(NA). PMC12043837, F4
Pathway figure: Regulatory role of lactylation in glioma pathology
